Pathway figure: Metabolic pathway for isobutanol production in S
Paper: Modulating redox metabolism to improve isobutanol production in Shimwellia blattae. Miguel G. Acedos, et al. Biotechnol Biofuels. 2021;14:8. PMC7789792, Fig. 1

Caption: Metabolic pathway for isobutanol production in S. blattae (p424IbPSO) and new constructions (1 and 2). Pyruvate (2x) means that two pyruvate molecules are required to synthesize one 2-acetolactate molecule; AlsS, acetolactate synthase; IlvC, acetohydroxy acid isomeroreductase, IlvD, dihydroxyacid dehydratase; Kdc, 2-ketoacid decarboxylase; YqhD, alcohol dehydrogenase (endogenous). In new construction 1, AdhA, alcohol dehydrogenase (L. lactis) and in new construction 2, PntAB, nicotinamide nucleotide transhydrogenase (E. coli)
